Relations between molecules in a Homo sapiens pathway from PathBank.
These relations were computed from reaction records, so a cited paper may support only one of the underlying steps.

Each of water, carbon dioxide is consumed under control of CA1 [PMID 7574487, 11101628, 11172051, 11676494, 14600151].
water is used to produce hydron; hydrogencarbonate [PMID 7011879, 7574487, 7672338, 10677517, 10938543, 11101628 and 10 more].
carbon dioxide is used to produce hydron; hydrogencarbonate [PMID 120192, 234739, 1311094, 1554744, 2111324, 2169869 and 48 more].
CA1 controls production of hydron; hydrogencarbonate [PMID 7574487, 11101628, 11172051, 11676494, 14600151].
water reacts with carbon dioxide [PMID 7011879, 7574487, 7672338, 10677517, 10938543, 11101628 and 10 more].
CLCNKA controls transport of the chemical chloride [PMID 1315307, 1321750, 1379744, 1664410, 1849271, 2155780 and 47 more].
CLIC2 controls transport of the chemical chloride.
Found in complexes with one another: ATP4A, ATP4B [PMID 14681455, 17255364, 19064992].

Genes (5): ATP4A, ATP4B, CA1, CLCNKA, CLIC2
Small molecules (5): carbon dioxide; chloride; hydrogencarbonate; hydron; water

Pathway: Nizatidine Action Pathway